Data on one enzyme class from the literature (BRENDA)
Reaction: L-lysine + pyruvate = (S)-2-amino-6-oxohexanoate + L-alanine

Schmidt, H.; Bode, R.; Birnbaum, D. Lysine degradation in Pichia guilliermondii: characterisation of a novel enzyme, L-lysine:pyruvate aminotransferase (1987), J. Basic Microbiol., 27, 595-601.
Organisms: Meyerozyma guilliermondii, Meyerozyma guilliermondii H17
Natural substrates and products: L-lysine + pyruvate -> 2-aminoadipate 6-semialdehyde + L-alanine (involved in lysine degradation) [Meyerozyma guilliermondii, Meyerozyma guilliermondii H17]; the enzyme is strongly derepressed in cells grown on L-lysine as sole nitrogen source [Meyerozyma guilliermondii, Meyerozyma guilliermondii H17]
Substrates and products: 4-amino-2-oxobutyrate + pyruvate -> 2,4-dioxobutanoate + L-alanine (at 2% activity compared to L-lysine) [Meyerozyma guilliermondii, Meyerozyma guilliermondii H17]; L-lysine + pyruvate -> 2-aminoadipate 6-semialdehyde + L-alanine [Meyerozyma guilliermondii, Meyerozyma guilliermondii H17]; D-lysine, L-ornithine, DL-gamma-aminobutyrate, L-norleucine, L-norvaline, putrescine, oxaloacetate, 2-oxoglutarate, 2-oxobutyrate, phenylpyruvate, 4-hydroxyphenylpyruvate are not substrates [Meyerozyma guilliermondii, Meyerozyma guilliermondii H17]
Cofactors: pyridoxal 5'-phosphate (Km: 0.04 mM) [Meyerozyma guilliermondii]
Inhibitors (-): CaCl2 (80% remaining activity at 1 mM, 7% remaining activity at 10 mM) [Meyerozyma guilliermondii]; CoCl2 (9% activity retained at 1 mM, complete inhibition at 10 mM) [Meyerozyma guilliermondii]; CuCl2 (complete inhibition at 1 mM or higher) [Meyerozyma guilliermondii]; EDTA (89% activity retained at 1 mM, 36% activity retained at 10 mM) [Meyerozyma guilliermondii]; FeCl2 (23% activity retained at 1 mM, 13% activity retained at 10 mM) [Meyerozyma guilliermondii]; HgCl2 (40% activity retained at 1 mM, 31% activity retained at 10 mM) [Meyerozyma guilliermondii]; hydroxylamine (37% activity retained at 1 mM, 6% activity retained at 10 mM) [Meyerozyma guilliermondii]; MgCl2 (98% activity retained at 1 mM, 22% activity retained at 10 mM) [Meyerozyma guilliermondii]; MnCl2 (57% activity retained at 1 mM, 3% activity retained at 10 mM) [Meyerozyma guilliermondii]; KF, KCN, sodium azide, Na2HAsSO4, NaHSO4, 2-mercaptoethanol, dithioerythritol, reduced glutathione, proteinogenic amino acids, none of them has inhibitory effects even at 10 mM [Meyerozyma guilliermondii]; p-chloromercuribenzoate (5% activity retained at 1 mM, 1% activity retained at 10 mM) [Meyerozyma guilliermondii]; SnCl2 (97% activity retained at 1 mM, 40% retained activity at 10 mM) [Meyerozyma guilliermondii]
Specific activity: 2.4 µmol/min/mg [Meyerozyma guilliermondii]
Molecular weight: 90000 Da (gel filtration) [Meyerozyma guilliermondii]
Temperature optimum: 30 °C (assay at) [Meyerozyma guilliermondii]; 32 °C [Meyerozyma guilliermondii]
Temperature range: 15-45 °C (50% of maximal activity at 15°C and 45°C) [Meyerozyma guilliermondii]; 15-30 °C (activity increases linearly with temperature) [Meyerozyma guilliermondii]
Purification: centrifugation and DEAE-cellulose, partial purification [Meyerozyma guilliermondii]

Schmidt, H.; Bode, R.; Birnbaum, D. A novel enzyme, L-lysine:pyruvate aminotransferase, catalyses the first step of lysine catabolism in Pichia guilliermondii (1988), FEMS Microbiol. Lett., 49, 203-206.
Organisms: Meyerozyma guilliermondii, Meyerozyma guilliermondii H17
Natural substrates and products: L-lysine + pyruvate -> 2-aminoadipate 6-semialdehyde + L-alanine [Meyerozyma guilliermondii, Meyerozyma guilliermondii H17]; the enzyme is strongly derepressed in cells grown on L-lysine as sole nitrogen source [Meyerozyma guilliermondii, Meyerozyma guilliermondii H17]
Substrates and products: D-lysine, L-ornithine, DL-gamma-aminobutyrate, L-norleucine, L-norvaline, putrescine, oxaloacetate, 2-oxoglutarate, 2-oxobutyrate, phenylpyruvate, 4-hydroxyphenylpyruvate are not substrates [Meyerozyma guilliermondii, Meyerozyma guilliermondii H17]; rate of reaction strongly increased in the presence of pyridoxal 5'-phosphate [Meyerozyma guilliermondii, Meyerozyma guilliermondii H17]
Cofactors: pyridoxal 5'-phosphate (increases activity) [Meyerozyma guilliermondii]; pyridoxal 5'-phosphate (Km: 0.04 mM) [Meyerozyma guilliermondii]
Molecular weight: 90000 Da (gel filtration) [Meyerozyma guilliermondii]
Temperature optimum: 30 °C (assay at) [Meyerozyma guilliermondii]; 32 °C [Meyerozyma guilliermondii]
Purification: centrifugation and DEAE-cellulose, partial purification [Meyerozyma guilliermondii]

Chou, H.; Hegazy, M.; Lu, C. L-lysine catabolism is controlled by L-arginine and ArgR in Pseudomonas aeruginosa PAO1 (2010), J. Bacteriol., 192, 5874-5880.
Organisms: Pseudomonas aeruginosa
Function: physiological function (growth on L-lysine as a nitrogen source can be enhanced when the aruH gene encoding an arginine/lysine:pyruvate transaminase is expressed constitutively from plasmids. The AruH gene product cannot substítute for loss of lysine decarboxylase A, indicating a minor role of this transaminase in L-lysine catabolism)
Variants: growth on L-lysine as a nitrogen source can be enhanced when the aruH gene encoding an arginine/lysine:pyruvate transaminase is expressed constitutively from plasmids

Enzyme: EC 2.6.1.71: lysine-pyruvate 6-transaminase.
Class: Transferases > Transferring nitrogenous groups > Transaminases
Synonyms: lys-AT, lysine-pyruvate aminotransferase
MetaCyc pathways: L-lysine degradation IX